Exchange and demand reactions in Vibrio vulnificus
Subsystem of Kim2011 - the genome scale reconstruction of the Vibrio vulnificus metabolic network - VvuMBEL943 (BioModels BIOMD0000001064), a genome-scale metabolic model of Vibrio vulnificus. It holds 75 reactions.

Boundary reactions, cell, both ways: O2xt; VALxt; TRExt; SUCCxt; NO2xt; SLFxt; DUxt; XANxt; DGxt; GL3Pxt; GLNxt; SUCxt; NO3xt; ARGxt; HSERxt; GLYxt; THRxt; IMALxt; FRUxt; CYSxt; DCxt; SPRMDxt; TRPxt; ACxt; PHExt; a_2PGxt; URIxt; GLUCxt; ORNxt; CITxt; SERxt; CO2xt; MELIxt; DTxt; UREAxt; TYRxt; ASPxt; GLxt; GLYCOLATExt; ASNxt; LEUxt; GLCxt; PIxt; CYTDxt; ICITxt; MNTxt; MLTxt; PROxt; THIAMINxt; AKGxt; GLUxt; SLACxt; CTxt; Naxt; MALxt; ILExt; DAxt; GSNxt; NH3xt; PTRCxt; FORMATExt; VB12xt; LYSxt; URAxt; FUMxt; DGLUxt; ALAxt; HISxt; METxt; CHOLINExt; a_3PGxt; ADNxt; NAGAxt; DALAxt.

Boundary reactions, cell, leaves the system: BIOMASS.